References for The Mycobacterial PPE41 Protein Secretion System (MPSS) Family (TC 9.A.42)
============================================================

Isaac, D.T., R.K. Laguna, N. Valtz, and R.R. Isberg. (2015). MavN is a Legionella pneumophila vacuole-associated protein required for efficient iron acquisition during intracellular growth. Proc. Natl. Acad. Sci. USA 112: E5208-5217.
Portier, E., H. Zheng, T. Sahr, D.M. Burnside, C. Mallama, C. Buchrieser, N.P. Cianciotto, and Y. H├ęchard. (2015). IroT/mavN, a new iron-regulated gene involved in Legionella pneumophila virulence against amoebae and macrophages. Environ Microbiol 17: 1338-1350.